Outer capsid protein VP4 (UniProt Q01641, HMDBP14289); also called Hemagglutinin

Organism: Rotavirus A K8/G1
Specific function: Spike-forming protein that mediates virion attachment to the host epithelial cell receptors and plays a major role in cell penetration, determination of host range restriction and virulence. Rotavirus attachment and entry into the host cell probably involves multiple sequential contacts between the outer capsid proteins VP4 and VP7, and the cell receptors. It is subsequently lost, together with VP7, following virus entry into the host cell. Following entry into the host cell, low intracellular or intravesicular Ca(2+) concentration probably causes the calcium-stabilized VP7 trimers to dissociate from the virion. This step is probably necessary for the membrane-disrupting entry step and the release of VP4, which is locked onto the virion by VP7. During the virus exit from the host cell, VP4 seems to be required to target the newly formed virions to the host cell lipid rafts.Forms the spike 'foot' and 'body' and acts as a membrane permeabilization protein that mediates release of viral particles from endosomal compartments into the cytoplasm. During entry, the part of VP5* that protrudes from the virus folds back on itself and reorganizes from a local dimer to a trimer. This reorganization may be linked to membrane penetration by exposing VP5* hydrophobic region. In integrin-dependent strains, VP5* targets the integrin heterodimer ITGA2/ITGB1 for cell attachment.Forms the head of the spikes and mediates the recognition of specific host cell surface glycans. It is the viral hemagglutinin and an important target of neutralizing antibodies. In sialic acid-dependent strains, VP8* binds to host cell sialic acid, most probably a ganglioside, providing the initial contact. In some other strains, VP8* mediates the attachment to histo-blood group antigens (HBGAs) for viral entry.
Domains: Rota_VP4_MID (PF17477), VP4_helical (PF17478)

Gene Ontology:
Biological process: viral entry via permeabilization of inner membrane; permeabilization of host organelle membrane involved in viral entry into host cell; virion attachment to host cell
Cellular component: host cytoskeleton; host cell rough endoplasmic reticulum; host cell endoplasmic reticulum-Golgi intermediate compartment; viral outer capsid; host cell plasma membrane; membrane

References:
PMID 16575520, PMID 11907248, PMID 2474677, PMID 26250751